Organism: Homo sapiens

Regulation collected from pathway and interaction resources:
1. ATM (Serine-protein kinase ATM) acts on [this gene product] [SPIKE; PMID 20164059]
2. BTRC+CUL1+SKP1 complex inhibits [this gene product] [SIGNOR; PMID 31534127]

Intercellular roles and location: intracellular

Target: CELF6
Identifier: Q96J87
Protein name: CUGBP Elav-like family member 6